A lipid-related gene of Arabidopsis thaliana (LIPID MAPS Proteome Database).

Catalytic Activity: ATP + 1D-myo-inositol 3,4,5,6- tetrakisphosphate = ADP + 1D-myo-inositol 1,3,4,5,6- pentakisphosphate.
Cofactor: Note=Binds 2 magnesium ions per subunit. ;
Function: Kinase that can phosphorylate various inositol polyphosphate such as Ins(3,4,5,6)P4 or Ins(1,3,4)P3.
Similarity: Belongs to the ITPK1 family.
Subunit: Monomer.
GO function: ATP binding (IEA); inositol-1,3,4-trisphosphate 5-kinase activity (IEA); inositol-1,3,4-trisphosphate 6-kinase activity (IEA); inositol tetrakisphosphate 1-kinase activity (IEA); magnesium ion binding (IEA)
GO process: inositol trisphosphate metabolic process (IEA)
GO component: intracellular (IEA)
Domains: Inositol-tetrakisphosphate 1-kinase; Inositol-tetrakisphosphate 1-kinase, plant

This is AT4G33770, inositol-tetrakisphosphate 1-kinase 3 (Arabidopsis thaliana).